Organism: Streptococcus mutans serotype c (strain ATCC 700610 / UA159)

Sub-pathway: D-ribose 5-phosphate from D-ribulose 5-phosphate (non-oxidative stage)
Step 1 of 1: Ribose-5-phosphate isomerase A, gene rpiA (SMU_1234), UniProt Q8DTT9, EC 5.3.1.6
  aldehydo-D-ribose 5-phosphate = D-ribulose 5-phosphate [RHEA:14657]
  Function: Catalyzes the reversible conversion of ribose-5-phosphate to ribulose 5-phosphate.
  Evidence for the pathway: by sequence model

Pathway: pentose phosphate pathway (carbohydrate degradation) in Streptococcus mutans serotype c (strain ATCC 700610 / UA159).
